Protein: Rps6ka1 (ribosomal protein S6 kinase A1)
Species: Mus musculus
Database: PhosphoSitePlus regulatory sites
Protein type: EC 2.7.11.1; KINASE; Kinase, protein; Protein kinase, AGC; Protein kinase, Ser/Thr (non-receptor); Translation
UniProt: P18653

Modified sites with a known effect (3):
- T348 phosphorylation: DTEFTSRtPRDSPGI | domain Pkinase_C | function: enzymatic activity, induced | PMID 14726002
- S352 phosphorylation: TSRTPRDsPGIPPSA | domain Pkinase_C | function: enzymatic activity, induced | PMID 14726002
- S369 phosphorylation: HQLFRGFsFVATGLM | domain Pkinase_C | function: enzymatic activity, induced | PMID 16103085
